RAD23A: innate immunity interactions
Curated in InnateDB. Organism: Homo sapiens.

- RAD23A interacts with SQSTM1 (physical association). pull down, T cell, embryonic kidney cell line, PMID 16189514; affinity chromatography technology, PMID 16189514; affinity chromatography technology, PMID 19013454
- UBC physically interacts with RAD23A (physical interaction). protein array, PMID 19285159; pull down, PMID 16799550; pull down, PMID 16405905; pull down, PMID 19850743; pull down, PMID 19620964; unspecified method, PMID 15949443; pull down, PMID 19285159; pull down, PMID 22428841; pull down, PMID 16007098; pull down, PMID 15004330; pull down, PMID 17408689; pull down, PMID 12938929; pull down, PMID 12643283; pull down, PMID 22542781; pull down, PMID 23314748